Fibulin
Organism: Homo sapiens
Source: UniProt family, family

Members (6):
1. EFEMP1, EFEMP2, FBLN1, FBLN2, FBLN5, FBLN7